A KEGG ortholog group

[Reactions catalysed]
Kaur-16-en-18-oic acid + [Reduced NADPH---hemoprotein reductase] + Oxygen <=> ent-7alpha-Hydroxykaur-16-en-19-oic acid + [Oxidized NADPH---hemoprotein reductase] + H2O (R06294)
ent-7alpha-Hydroxykaur-16-en-19-oic acid + [Reduced NADPH---hemoprotein reductase] + Oxygen <=> Gibberellin A12 aldehyde + [Oxidized NADPH---hemoprotein reductase] + 2 H2O (R06295)
ent-7alpha-Hydroxykaur-16-en-19-oic acid + [Reduced NADPH---hemoprotein reductase] + Oxygen <=> 6beta,7beta-Dihydroxykaurenoic acid + [Oxidized NADPH---hemoprotein reductase] + H2O (R06296)
Gibberellin A12 aldehyde + [Reduced NADPH---hemoprotein reductase] + Oxygen <=> Gibberellin A12 + [Oxidized NADPH---hemoprotein reductase] + H2O (R06297)
Kaur-16-en-18-oic acid + 3 [Reduced NADPH---hemoprotein reductase] + 3 Oxygen <=> Gibberellin A12 + 3 [Oxidized NADPH---hemoprotein reductase] + 4 H2O (R10067)

[Pathways]
Diterpenoid biosynthesis (map00904)
Metabolic pathways (map01100)
Biosynthesis of secondary metabolites (map01110)

[Modules]
Gibberellin A12 biosynthesis, plants, GAPP => GA12 (M00927)

[Functional classification]
KEGG Orthology (KO) > Brite Hierarchies > Protein families: metabolism > Cytochrome P450
Enzymes > 1. Oxidoreductases > 1.14  Acting on paired donors, with incorporation or reduction of molecular oxygen > 1.14.14  With reduced flavin or flavoprotein as one donor, and incorporation of one atom of oxygen into the other donor > 1.14.14.107  this ortholog
Cytochrome P450 > Cytochrome P450, plant type > CYP88 family

The ortholog described above: ent-kaurenoic acid monooxygenase
KEGG ortholog K04123
Symbol: KAO, CYP88A
EC: 1.14.14.107

[Genes in model organisms]
Arabidopsis thaliana (thale cress): CYP88A3, KAO2
Oryza sativa japonica (Japanese rice): CYP88A5

[Cross-references]
GO: 0051777

[References]
Helliwell CA et al. The CYP88A cytochrome P450, ent-kaurenoic acid oxidase, catalyzes three steps of the gibberellin biosynthesis pathway. Proc Natl Acad Sci U S A 98:2065-70 (2001) PMID:11172076 [CYP88A3 CYP88A4]
